A KEGG ortholog group

## Pathways
* Neuroactive ligand-receptor interaction (map04080)
* Complement and coagulation cascades (map04610)

## Functional classification
* KEGG Orthology (KO) > Brite Hierarchies > Protein families: signaling and cellular processes > G protein-coupled receptors
* G protein-coupled receptors > Rhodopsin family > Peptide > Thrombin

Name of this ortholog: coagulation factor II (thrombin) receptor-like 2
KEGG ortholog K04235
Symbol: F2RL2, PAR3

## Genes in model organisms
* Homo sapiens (human): F2RL2
* Mus musculus (house mouse): F2rl2
* Rattus norvegicus (rat): F2rl2
* Danio rerio (zebrafish): f2rl2, 100333265

## Cross-references
* GO: 0015057

## References
* Kahn ML et al. Protease-activated receptors 1 and 4 mediate activation of human platelets by thrombin. J Clin Invest 103:879-87 (1999) doi:10.1172/JCI6042
